Organism: Mus musculus

Receptors in cell-cell communication lists:
1. Gpr35 (G protein-coupled receptor 35): listed by CellTalkDB, LIANA mouse consensus; PMID 25411203
2. Cxcr4 (C-X-C chemokine receptor type 4): listed by ConnectomeDB2025; inferred from the human pair; PMID 38502733
3. Gpr182: listed by ConnectomeDB2025; inferred from the human pair
4. Nrp1 (Neuropilin-1): listed by ConnectomeDB2025; inferred from the human pair; PMID 38502733

Ligand: Cxcl17
Protein name: C-X-C motif chemokine 17